MNXR109110: R04777

Reaction: 4-hydroxyphenylacetylglycine (MNXM10204) + CoA (MNXM727276) = glycine (MNXM29) + 4-hydroxyphenylacetyl-CoA (MNXM735077)
Mass and charge balanced.
EC numbers: 2.3.1.-

The same reaction in each source database:
- KEGG R04777: 4-Hydroxyphenylacetyl-CoA + Glycine <=> p-Hydroxyphenylacetylglycine + CoA
- ModelSEED rxn03268 (R04777): Glycine + 4-Hydroxyphenylacetyl-CoA = CoA + H+ + p-Hydroxyphenylacetylglycine
